9-Methylthiononanaldoxime (cpd17442) in ModelSEED biochemistry

formula C10H21NOS, charge 0; SMILES CSCCCCCCCC/C=N/O; InChIKey AOYJXBVIPWAMOG-PKNBQFBNSA-N

Synonyms: (1E)-9-(methylsulfanyl)nonanal oxime; (1E)-9-(methylthio)nonanal oxime; (1E)-9-methylsulfanylnonanaldoxime; (1E)-9-methylthiononanaldoxime; (E)-9-(methylsulfanyl)nonanal oxime; (E)-9-(methylthio)nonanal oxime; (E)-9-(methylthio)nonanaldoxime; (E)-9-methylsulfanylnonanaldoxime

KEGG C17253; MetaCyc CPDQT-262; ChEBI 134685

Formed in:
- 2 NADPH + 2 O2 + 2 H+ + Hexahomomethionine => 3 H2O + 2 NADP + CO2 + 9-Methylthiononanaldoxime (rxn14161, EC 1.14.13.-)
- NADPH + H+ + 9-methylthiononanonitrile oxide => H2O + NADP + 9-Methylthiononanaldoxime (rxn21806)
- H+ + N,N-dihydroxyhexahomomethioniate => H2O + CO2 + 9-Methylthiononanaldoxime (rxn23294, EC 1.14.13.-)
- 2 O2 + Hexahomomethionine + 2 Reduced flavin <=> 3 H2O + CO2 + 2 H+ + 2 Flavin + 9-Methylthiononanaldoxime (rxn43025)
- 2 O2 + Hexahomomethionine + 2 reduced [NADPH--hemoprotein reductase] <=> 3 H2O + CO2 + 2 H+ + 9-Methylthiononanaldoxime + 2 oxidized [NADPH--hemoprotein reductase] (rxn50168)
Consumed in:
- NADPH + O2 + H+ + L-Cysteine + 9-Methylthiononanaldoxime => 2 H2O + NADP + S-9-methylthiononylhydroximoyl-L-cysteine (rxn27040)
- O2 + 9-Methylthiononanaldoxime + Reduced flavin <=> H2O + H+ + Flavin + 9-methylthiononanonitrile oxide (rxn40952)
- O2 + GSH + 9-Methylthiononanaldoxime + Reduced flavin <=> 2 H2O + H+ + Flavin + 9-methylthiononylhydroximoyl-glutathione (rxn47047)